10-(fluoroethoxyphosphinyl)-N-(biotinamidopentyl)decanamide
Homo sapiens, Comparative Toxicogenomics Database, MeSH C403065

10-(fluoroethoxyphosphinyl)-N-(biotinamidopentyl)decanamide binds to protein:
- AZGP1, KIF3C, KRT1 (PMID 19539807)
- TF (PMID 18930948)
